# Pentafunctional AROM polypeptide (gene (REFSEQ) HYPOTHETICAL PROTEIN, UniProt A8QCB2, HMDBP12976)

Organism: Malassezia globosa CBS 7966
EC: 4.2.3.4, 2.5.1.19, 2.7.1.71, 4.2.1.10, 1.1.1.25
Specific function: The AROM polypeptide catalyzes 5 consecutive enzymatic reactions in prechorismate polyaromatic amino acid biosynthesis.
Domains: SKI (PF01202), Shikimate_DH (PF01488), Shikimate_dh_N (PF08501), DHQ_synthase (PF01761), DHquinase_I (PF01487), EPSP_synthase (PF00275), SDH_C (PF18317)

## Associated metabolites
D-Erythrose

## Pathways
Biosynthesis of amino acids (map01230); Biosynthesis of secondary metabolites (map01110); chorismate biosynthesis; Phenylalanine, tyrosine and tryptophan biosynthesis (map00400)

## Gene Ontology
Biological process: cellular amino acid biosynthetic process; aromatic amino acid family biosynthetic process; chorismate biosynthetic process
Cellular component: cytoplasm
Molecular function: metal ion binding; ATP binding; shikimate kinase activity; 3-dehydroquinate dehydratase activity; 3-dehydroquinate synthase activity; 3-phosphoshikimate 1-carboxyvinyltransferase activity; shikimate 3-dehydrogenase (NADP+) activity

## References
PMID 18000048